ubiquitin carboxyl-terminal hydrolase 14
KEGG ortholog K11843
Symbol: USP14, UBP6
EC: 3.4.19.12

Functional classification:
  KEGG Orthology (KO) > Brite Hierarchies > Protein families: metabolism > Peptidases and inhibitors
  KEGG Orthology (KO) > Brite Hierarchies > Protein families: genetic information processing > Ubiquitin system
  Enzymes > 3. Hydrolases > 3.4  Acting on peptide bonds (peptidases) > 3.4.19  Omega peptidases > 3.4.19.12  ubiquitinyl hydrolase 1
  Peptidases and inhibitors > Cysteine peptidases > Family C19: ubiquitin-specific protease family
  Ubiquitin system > Deubiquitinating enzyme (DUB) > Ubiquitin-specific proteases (UBPs) > UBP/USP

Genes in model organisms:
  Homo sapiens (human): USP14
  Mus musculus (house mouse): Usp14
  Drosophila melanogaster (fruit fly): Usp14
  Caenorhabditis elegans (nematode): usp-14
  Saccharomyces cerevisiae (budding yeast): UBP6
  Arabidopsis thaliana (thale cress): UBP6, UBP7
  Rattus norvegicus (rat): Usp14
  Danio rerio (zebrafish): usp14
  Schizosaccharomyces pombe (fission yeast): ubp6
  Oryza sativa japonica (Japanese rice): 4326194

Cross-references:
  GO: 0004843

References:
  Nagai A et al. USP14 inhibits ER-associated degradation via interaction with IRE1alpha. Biochem Biophys Res Commun 379:995-1000 (2009) doi:10.1016/j.bbrc.2008.12.182
  Mines MA et al. Deubiquitination of CXCR4 by USP14 is critical for both CXCL12-induced CXCR4 degradation and chemotaxis but not ERK ativation. J Biol Chem 284:5742-52 (2009) doi:10.1074/jbc.M808507200
